Organism: Homo sapiens

Regulation collected from pathway and interaction resources:
BIRC6+RPS27A complex activates [this gene product] [SIGNOR; PMID 34199813]
BIRC6+UBA52 complex activates [this gene product] [SIGNOR; PMID 34199813]
BIRC6+UBB complex activates [this gene product] [SIGNOR; PMID 34199813]
BIRC6+UBC complex activates [this gene product] [SIGNOR; PMID 34199813]
RPS27A+UBE2A complex activates [this gene product] [SIGNOR; PMID 34199813]
RPS27A+UBE2B complex activates [this gene product] [SIGNOR; PMID 34199813]
RPS27A+UBE2C complex activates [this gene product] [SIGNOR; PMID 34199813]
RPS27A+UBE2D1 complex activates [this gene product] [SIGNOR; PMID 34199813]
RPS27A+UBE2D2 complex activates [this gene product] [SIGNOR; PMID 34199813]
RPS27A+UBE2D3 complex activates [this gene product] [SIGNOR; PMID 34199813]
RPS27A+UBE2D4 complex activates [this gene product] [SIGNOR; PMID 34199813]
RPS27A+UBE2E1 complex activates [this gene product] [SIGNOR; PMID 34199813]
RPS27A+UBE2E2 complex activates [this gene product] [SIGNOR; PMID 34199813]
RPS27A+UBE2E3 complex activates [this gene product] [SIGNOR; PMID 34199813]
RPS27A+UBE2G1 complex activates [this gene product] [SIGNOR; PMID 34199813]
RPS27A+UBE2G2 complex activates [this gene product] [SIGNOR; PMID 34199813]
RPS27A+UBE2H complex activates [this gene product] [SIGNOR; PMID 34199813]
RPS27A+UBE2I complex activates [this gene product] [SIGNOR; PMID 34199813]
RPS27A+UBE2J1 complex activates [this gene product] [SIGNOR; PMID 34199813]
RPS27A+UBE2J2 complex activates [this gene product] [SIGNOR; PMID 34199813]
RPS27A+UBE2K complex activates [this gene product] [SIGNOR; PMID 34199813]
RPS27A+UBE2L3 complex activates [this gene product] [SIGNOR; PMID 34199813]
RPS27A+UBE2L5 complex activates [this gene product] [SIGNOR; PMID 34199813]
RPS27A+UBE2L6 complex activates [this gene product] [SIGNOR; PMID 34199813]
RPS27A+UBE2M complex activates [this gene product] [SIGNOR; PMID 34199813]
RPS27A+UBE2N complex activates [this gene product] [SIGNOR; PMID 34199813]
RPS27A+UBE2NL complex activates [this gene product] [SIGNOR; PMID 34199813]
RPS27A+UBE2Q1 complex activates [this gene product] [SIGNOR; PMID 34199813]
RPS27A+UBE2Q2 complex activates [this gene product] [SIGNOR; PMID 34199813]
RPS27A+UBE2R2 complex activates [this gene product] [SIGNOR; PMID 34199813]
RPS27A+UBE2S complex activates [this gene product] [SIGNOR; PMID 34199813]
RPS27A+UBE2T complex activates [this gene product] [SIGNOR; PMID 34199813]
RPS27A+UBE2U complex activates [this gene product] [SIGNOR; PMID 34199813]
RPS27A+UBE2V1 complex activates [this gene product] [SIGNOR; PMID 34199813]
RPS27A+UBE2V2 complex activates [this gene product] [SIGNOR; PMID 34199813]
RPS27A+UBE2W complex activates [this gene product] [SIGNOR; PMID 34199813]
RPS27A+UBE2Z complex activates [this gene product] [SIGNOR; PMID 34199813]
UBA52+UBE2A complex activates [this gene product] [SIGNOR; PMID 34199813]
UBA52+UBE2B complex activates [this gene product] [SIGNOR; PMID 34199813]
UBA52+UBE2C complex activates [this gene product] [SIGNOR; PMID 34199813]
UBA52+UBE2D1 complex activates [this gene product] [SIGNOR; PMID 34199813]
UBA52+UBE2D2 complex activates [this gene product] [SIGNOR; PMID 34199813]
UBA52+UBE2D3 complex activates [this gene product] [SIGNOR; PMID 34199813]
UBA52+UBE2D4 complex activates [this gene product] [SIGNOR; PMID 34199813]
UBA52+UBE2E1 complex activates [this gene product] [SIGNOR; PMID 34199813]
UBA52+UBE2E2 complex activates [this gene product] [SIGNOR; PMID 34199813]
UBA52+UBE2E3 complex activates [this gene product] [SIGNOR; PMID 34199813]
UBA52+UBE2G1 complex activates [this gene product] [SIGNOR; PMID 34199813]
UBA52+UBE2G2 complex activates [this gene product] [SIGNOR; PMID 34199813]
UBA52+UBE2H complex activates [this gene product] [SIGNOR; PMID 34199813]
UBA52+UBE2I complex activates [this gene product] [SIGNOR; PMID 34199813]
UBA52+UBE2J1 complex activates [this gene product] [SIGNOR; PMID 34199813]
UBA52+UBE2J2 complex activates [this gene product] [SIGNOR; PMID 34199813]
UBA52+UBE2K complex activates [this gene product] [SIGNOR; PMID 34199813]
UBA52+UBE2L3 complex activates [this gene product] [SIGNOR; PMID 34199813]
UBA52+UBE2L5 complex activates [this gene product] [SIGNOR; PMID 34199813]
UBA52+UBE2L6 complex activates [this gene product] [SIGNOR; PMID 34199813]
UBA52+UBE2M complex activates [this gene product] [SIGNOR; PMID 34199813]
UBA52+UBE2N complex activates [this gene product] [SIGNOR; PMID 34199813]
UBA52+UBE2NL complex activates [this gene product] [SIGNOR; PMID 34199813]
UBA52+UBE2Q1 complex activates [this gene product] [SIGNOR; PMID 34199813]
UBA52+UBE2Q2 complex activates [this gene product] [SIGNOR; PMID 34199813]
UBA52+UBE2R2 complex activates [this gene product] [SIGNOR; PMID 34199813]
UBA52+UBE2S complex activates [this gene product] [SIGNOR; PMID 34199813]
UBA52+UBE2T complex activates [this gene product] [SIGNOR; PMID 34199813]
UBA52+UBE2U complex activates [this gene product] [SIGNOR; PMID 34199813]
UBA52+UBE2V1 complex activates [this gene product] [SIGNOR; PMID 34199813]
UBA52+UBE2V2 complex activates [this gene product] [SIGNOR; PMID 34199813]
UBA52+UBE2W complex activates [this gene product] [SIGNOR; PMID 34199813]
UBA52+UBE2Z complex activates [this gene product] [SIGNOR; PMID 34199813]
UBB+UBE2A complex activates [this gene product] [SIGNOR; PMID 34199813]
UBB+UBE2B complex activates [this gene product] [SIGNOR; PMID 34199813]
UBB+UBE2C complex activates [this gene product] [SIGNOR; PMID 34199813]
UBB+UBE2D1 complex activates [this gene product] [SIGNOR; PMID 34199813]
UBB+UBE2D2 complex activates [this gene product] [SIGNOR; PMID 34199813]
UBB+UBE2D3 complex activates [this gene product] [SIGNOR; PMID 34199813]
UBB+UBE2D4 complex activates [this gene product] [SIGNOR; PMID 34199813]
UBB+UBE2E1 complex activates [this gene product] [SIGNOR; PMID 34199813]
UBB+UBE2E2 complex activates [this gene product] [SIGNOR; PMID 34199813]
UBB+UBE2E3 complex activates [this gene product] [SIGNOR; PMID 34199813]
UBB+UBE2G1 complex activates [this gene product] [SIGNOR; PMID 34199813]
UBB+UBE2G2 complex activates [this gene product] [SIGNOR; PMID 34199813]
UBB+UBE2H complex activates [this gene product] [SIGNOR; PMID 34199813]
UBB+UBE2I complex activates [this gene product] [SIGNOR; PMID 34199813]
UBB+UBE2J1 complex activates [this gene product] [SIGNOR; PMID 34199813]
UBB+UBE2J2 complex activates [this gene product] [SIGNOR; PMID 34199813]
UBB+UBE2K complex activates [this gene product] [SIGNOR; PMID 34199813]
UBB+UBE2L3 complex activates [this gene product] [SIGNOR; PMID 34199813]
UBB+UBE2L5 complex activates [this gene product] [SIGNOR; PMID 34199813]
UBB+UBE2L6 complex activates [this gene product] [SIGNOR; PMID 34199813]
UBB+UBE2M complex activates [this gene product] [SIGNOR; PMID 34199813]
UBB+UBE2N complex activates [this gene product] [SIGNOR; PMID 34199813]
UBB+UBE2NL complex activates [this gene product] [SIGNOR; PMID 34199813]
UBB+UBE2Q1 complex activates [this gene product] [SIGNOR; PMID 34199813]
UBB+UBE2Q2 complex activates [this gene product] [SIGNOR; PMID 34199813]
UBB+UBE2R2 complex activates [this gene product] [SIGNOR; PMID 34199813]
UBB+UBE2S complex activates [this gene product] [SIGNOR; PMID 34199813]
UBB+UBE2T complex activates [this gene product] [SIGNOR; PMID 34199813]
UBB+UBE2U complex activates [this gene product] [SIGNOR; PMID 34199813]
UBB+UBE2V1 complex activates [this gene product] [SIGNOR; PMID 34199813]
UBB+UBE2V2 complex activates [this gene product] [SIGNOR; PMID 34199813]
UBB+UBE2W complex activates [this gene product] [SIGNOR; PMID 34199813]
UBB+UBE2Z complex activates [this gene product] [SIGNOR; PMID 34199813]
UBC+UBE2A complex activates [this gene product] [SIGNOR; PMID 34199813]
UBC+UBE2B complex activates [this gene product] [SIGNOR; PMID 34199813]
UBC+UBE2C complex activates [this gene product] [SIGNOR; PMID 34199813]
UBC+UBE2D1 complex activates [this gene product] [SIGNOR; PMID 34199813]
UBC+UBE2D2 complex activates [this gene product] [SIGNOR; PMID 34199813]
UBC+UBE2D3 complex activates [this gene product] [SIGNOR; PMID 34199813]
UBC+UBE2D4 complex activates [this gene product] [SIGNOR; PMID 34199813]
UBC+UBE2E1 complex activates [this gene product] [SIGNOR; PMID 34199813]
UBC+UBE2E2 complex activates [this gene product] [SIGNOR; PMID 34199813]
UBC+UBE2E3 complex activates [this gene product] [SIGNOR; PMID 34199813]
UBC+UBE2G1 complex activates [this gene product] [SIGNOR; PMID 34199813]
UBC+UBE2G2 complex activates [this gene product] [SIGNOR; PMID 34199813]
UBC+UBE2H complex activates [this gene product] [SIGNOR; PMID 34199813]
UBC+UBE2I complex activates [this gene product] [SIGNOR; PMID 34199813]
UBC+UBE2J1 complex activates [this gene product] [SIGNOR; PMID 34199813]
UBC+UBE2J2 complex activates [this gene product] [SIGNOR; PMID 34199813]
UBC+UBE2K complex activates [this gene product] [SIGNOR; PMID 34199813]
UBC+UBE2L3 complex activates [this gene product] [SIGNOR; PMID 34199813]
UBC+UBE2L5 complex activates [this gene product] [SIGNOR; PMID 34199813]
UBC+UBE2L6 complex activates [this gene product] [SIGNOR; PMID 34199813]
UBC+UBE2M complex activates [this gene product] [SIGNOR; PMID 34199813]
UBC+UBE2N complex activates [this gene product] [SIGNOR; PMID 34199813]
UBC+UBE2NL complex activates [this gene product] [SIGNOR; PMID 34199813]
UBC+UBE2Q1 complex activates [this gene product] [SIGNOR; PMID 34199813]
UBC+UBE2Q2 complex activates [this gene product] [SIGNOR; PMID 34199813]
UBC+UBE2R2 complex activates [this gene product] [SIGNOR; PMID 34199813]
UBC+UBE2S complex activates [this gene product] [SIGNOR; PMID 34199813]
UBC+UBE2T complex activates [this gene product] [SIGNOR; PMID 34199813]
UBC+UBE2U complex activates [this gene product] [SIGNOR; PMID 34199813]
UBC+UBE2V1 complex activates [this gene product] [SIGNOR; PMID 34199813]
UBC+UBE2V2 complex activates [this gene product] [SIGNOR; PMID 34199813]
UBC+UBE2W complex activates [this gene product] [SIGNOR; PMID 34199813]
UBC+UBE2Z complex activates [this gene product] [SIGNOR; PMID 34199813]

Intercellular roles and location: cell surface, extracellular, intracellular, transmembrane, transmembrane predicted

Target: ZNRF4
Identifier: Q8WWF5
Protein name: E3 ubiquitin-protein ligase ZNRF4